Curated chemical-gene interactions, Comparative Toxicogenomics Database (part 2 of 14)
Organism: Mus musculus

- Sppl2a, Spry4, Sqor, Srm, Srrm3, St3gal1, Stag2, Stim2, Stra6, Stxbp6, Sult1c1, Sult1c2, Sult1d1, Tas1r3, Tbccd1, Tcaim, Tef, Tent4a, Tent5a, Tent5c, Tet1, Tfrc, Tgm1, Tgm5, Tiam2, Timd2, Tle2, Tlr9, Tmcc1, Tmem14a, Tmem161a, Tmem248, Tmem256, Tmem258, Tmem50a, Tmem63a, Tmem86b, Tmem9, Tmub1, Cnot12, Tnnt1, Tob2, Top1, Tpcn1, Tra2b, Tram1, Trib1, Trim55, Trim68, Trim8, Trmt2b, Tspan4, Tspan9, Ttc39b, Ttc39c, Tuba1c, Tubg1, Txndc11, Txndc16, Ugt2a3, Ung, Upp2, Usp2, Usp29, Vil1, Vmn1r192, Vpreb1a, Vps9d1, Wasf1, Wbp1, Wfdc2, Whamm, Wwc1, Xdh, Zbed4, Zbtb20, Zbtb4, Zbtb48, Zbtb5, Zbtb7c, Zc3h8, Zfand4, Zfc3h1, Zfp362, Zfp385a, Zfp385b, Zfp598, Zfp87, Zyx (PMID 23811191)
- Abca7, Abhd12, Acat2, Ace, Acot11, Acta1, Ada, Add1, Adora2b, Agr2, Agrn, Aimp2, Akp3, Akr1c14, Aldh18a1, Aldh1l1, Alox5ap, Amd1, Anapc5, Ankrd44, Antxr2, Apaf1, Aplp1, App, Arhgdib, Arhgef1, Arrb1, Asah2, Ass1, Atf3, Atp2a3, Atp6v0a1, Atp6v0e2, Aurka, Axin2, B2m, B4galnt2, B4galt1, Baiap2l1, Basp1, Batf2, Bckdhb, Bcl11b, Bcl3, Bdh1, Birc3, Blnk, Bmal1, Bst1, C1galt1, C1qa, C1qb, C1qc, C1s1, C2, C4b, Calm3, Capn1, Capns1, Ca13, Ca9, Caskin2, Casp3, Casp4, Cbx3, Cbx5, Cc2d1a, Ccl24, Ccl5, Ccl6, Ccna2, Ccnd1, Ccnd2, Cd19, Cd24a, Cd300lf, Cd3d, Cd3g, Cd44, Cd52, Cd53, Cd55, Cd7, Cd79a, Cd79b, Cd82, Cd8a, Cd9, Cd99, Cdk1, Cdkn2b, Ceacam10, Ceacam2, Cenpf, Cerk, Chka, Ciita, Ckap4, Ckap5, Clca2, CLCA4, Cldn15, Cldn4, Clstn1, Cnn2, Cnn3, Col1a1, Col3a1, Col5a1, Col5a2, Col6a2, Col6a3, Comtd1, Coro1a, Cpne2, Cpsf1, Creb3l2, Creld2, Crim1, Csf1r, Csrp1, Cst7, Cstf3, Ctnnbip1, Ctse, Cubn, Cxcl13, Cxcl16, Cyp2c67, Cyp2s1, Cyp4f14, Cyp4f16, Dab1, Dao, Dapk2, Dbndd2, Dbnl, Dctn1, Defa5, Defa-rs10, Defa-rs12, Des, Dgcr6, Dnajb1, Dnajc10, Dnase1, Dnase1l3, Dnm2, Dnmt1, Dok4 (PMID 17426115)
- Dusp11, Dusp16, Dusp6, Dynll1, Ece1, Ecsit, Edn2, Ehbp1, Eif2ak3, Elf3, Enpp3, Entpd4, Epb41l2, Epb41l3, Eppk1, Epsti1, Etv3, Exosc4, Fabp6, Fam3b, Fam3d, Fbh1, Fbln1, Fem1b, Fen1, Fermt3, Fgf15, Fhl1, Fhl2, Fip1l1, Fn1, Frrs1, Fryl, G3bp1, Gadd45g, Galnt10, Gar1, Gata5, Gbp2, Gbp6, Gdpd2, Ggact, Gimap4, Gimap7, Glce, Glipr2, Gm2a, Gne, Gnpda1, Gpc4, Gpsm3, Gpx2, Grwd1, Gsdmc, Gsn, Gsr, Gtf2f1, Gtf2ird1, Gzmb, H2-Aa, H2-Ab1, H2ac8, H2ax, H2-DMa, H2-DMb1, H2-DMb2, H2-Ea, H2-Q6, H2-T3, Hbegf, Hck, Hip1r, Hk2, Hopx, Hspa1b, Hspa8, Hsph1, Hyou1, Ido1, Ier5, Ifi205, Ift172, Ighg, Ighm, Igk-V1, Igkv12-46, Igkv15-103, Igkv6-25, Iigp1, Il17rc, Il33, Il4ra, Impdh2, Incenp, Irag2, Irf1, Irf8, Irgm1, Irgm2, Itgae, Itgb2, Itgb5, Itln1, Itpka, Itpr1, Itpr3, Jup, Kcne3, Kcnk1, Kcnn4, Kctd10, Kctd12, Kdelr3, Kitl, Kmt2a, Kmt2e, Kri1, Krt18, Krt19, Ksr1, L1cam, Lama3, Lancl1, Laptm4b, Laptm5, Lat, Lck, Lcp1, Lct, Leap2, Lgals2, Lgals6, Limd2, Lmna, Lratd1, Lrwd1, Lsp1, Lta4h, Lyz2, Macf1, Macroh2a1, Mafb, Mall, Map4, Marcks, Marcksl1, Mcoln2, Mep1a, Slc60a1, Mgat2 (PMID 17426115)
- Mgat4c, Mical1, Mmp7, Mob1a, Mpi, Ms4a1, Ms4a4b, Mthfd1, Mthfd2, Muc13, Mxd1, Myb, Myc, Myo10, Myo1c, Myo7a, Naip2, Naip5, Nans, Nap1l1, Ncapd2, Ncf4, Ndst1, Nek6, Nfil3, Nfkb2, Nfkbiz, Nhsl1, Nkg7, Nktr, Nlrp6, Nos2, Notch2, Npdc1, Npl, Npy, Nrarp, Nt5e, Nudt16l1, Nudt5, Nup160, Nup210, Nup62, Nupr1, Oat, Oxct1, P2ry6, Palld, Pam, Papss1, Paqr4, Parp14, Parp9, Pcdh1, Pcx, Pcyt1a, Pdia6, Pdlim1, Peli1, Pfkp, Pglyrp1, Phc2, Pip4p2, Pip5k1b, Pkn1, Pla2g2a, Plaat3, Plcb3, Plcg2, Plekha1, Plekha2, Plekhg2, Plk1, Pml, Pnliprp2, Pnp, Ppp1r14d, Ppp1r1b, Pprc1, Praf2, Prkar2a, Prkg2, Prkx, Prnp, Prodh, Prom1, Proz, Prss32, Psmb9, Ptger4, Ptprc, Ptprf, Pttg1, Rab25, Rab8b, Rac2, Rangrf, Rbm39, Recql5, Reep5, Reg3b, Reg3g, Relb, Rfk, Rflnb, Rfng, Rgs14, Rgs5, Rhog, Rhoq, Ripk3, Rlim, Rnf19b, Rnf208, Rrbp1, Rwdd2b, S100a11, Sar1a, Sash3, Sbf2, Sdc1, Sdf2l1, Sema4d, Sf3a2, Sfn, Skap2, Skil, Slc1a1, Slc28a2, Slc2a1, Slc34a2, Slc39a4, Slc44a4, Slc4a4, Slc5a11, Slc5a4a, Slc5a4b, Slc5a8, Slc5a9, Slc6a4, Slc7a8, Slc9a1, Slco2a1, Slpi, Smc1a, Smc2, Smpd3, Smpdl3b, Smtn, Snx1 (PMID 17426115)
- Sorl1, Sort1, Sox4, Sphk2, Spib, Spink4, SPRR2A, Sprr2k, Sst, Ssx2ip, St6galnac1, Stat1, Stk24, Stom, Strn, Stxbp1, Susd2, Syk, Synpo, Syvn1, Tagln2, Tap2, Tcrb-J, Trgj2, Tep1, Tes, Tgfbi, Tial1, Tifa, Tjp3, Tk1, Tle3, Tm6sf1, Tmbim1, Tmed6, Tmem144, Tmem39a, Tmpo, Tmprss15, Tmprss2, Tnc, Tnfaip1, Tnfrsf11a, Tnfrsf14, Tnfsf13b, Top2a, Tpm1, Tpr, Traf3ip2, Trak1, Trbv31, Trim37, Trpt1, Tspan1, Tspan14, Tspan5, Tubb5, Tyrobp, Uba7, Ubd, Ubr4, Upp1, Usp12, Vip, Wdr6, Wtap, Xpnpep1, Xpnpep2, Zbp1, Zc3h12a, Zc3h7a, Zfand2a, Zmpste24 (PMID 17426115)
- Abhd13, Abhd17b, Abi3bp, Ackr3, Acsm1, Adarb1, Adcy7, Adgrl3, Agfg1, Ahcyl2, Akap17b, Akr1c19, Akr1c6, Akr1cl, Akr1d1, Alb, Aldob, Ambp, Amn1, Amotl1, Amy1, Ankhd1, Ap1s2, Ap2b1, Apbb1, Apc, Aph1b, Apoc1, Apof, Apol7a, Apol9b, Arhgap15, Arhgap42, Arhgdig, Arhgef16, Arhgef26, Arid5b, Arih1, Arl13b, Arl15, Arl5b, Arrdc3, Arrdc4, Arsk, Art4, Aspdh, Atg10, Atp7a, Atxn7l3b, Awat2, Axl, B3galnt1, B3galt1, Bank1, Batf, Bcl2a1c, Bco1, Bdh2, Bmf, Bok, Brd1, Brwd3, C2cd2l, Cadps2, Calcrl, Calhm2, Ca3, Catsper1, Ccdc157, Ccdc28b, Ccdc82, Cckbr, Cd164, Cd200r1, Cd72, Cd84, Cd86, Cdh2, Cdo1, Cds1, Cep135, Cep97, Ces1b, Ces2e, Ces3b, Cfi, Cinp, Ckap2, Clcn2, Cldn14, Clec4a3, Clic5, Clstn2, Cmya5, Cobl, Colec10, Coq8a, Creb1, Cry1, Csf3r, Cspp1, Cttnbp2nl, Cux2, Cxxc5, Cyld, Cyp2d10, Cyp2d12, Cyp2d22, Cyp2g1, Cyp39a1, Cyp4v3, Cys1, Cysltr2, D7Ertd413e, Dclk3, Dct, Ddx60, Defb14, Dennd1c, Depdc7, Derl3, Dffb, Dhrs7c, Diaph3, Dmac2, Dnajc18, Dnase2b, Dnmt3b, Dntt, Doc2b, Dock10, Dock5, Dpt, Dpy19l3, Dym, Dync2h1, E2f6, Ear10, Ecm2, Edc4, Ehd2, Eif4ebp3, Elk4, Elmo1, Enox2, Entpd1, Entpd8, Esr1, Etnk2, Etnppl (PMID 20813756)
- Evi2a, F2, Fads3, Fam120b, Fam25a, Fam47e, Fank1, Far1, Fastkd2, Fbp1, Fbxo42, Fbxo8, Fcmr, Fetub, Fgb, Fgf16, Fgfr2, Fgfr3, Fgfr4, Fgg, Fhl3, Fkbp11, Fmr1nb, Fnbp4, Fndc4, Fpr2, Ncs1, Fyb1, Gbp8, Gbp9, Gc, Gcnt1, Gdf10, Gfod1, Gfra1, Gkn1, Glb1, Glrx2, Glt28d2, Gnaz, Gpr150, Gria4, Grin2b, Gsap, Gsg1, Gulp1, Gvin1, Gzma, H2-Q1, H2-Q7, Hamp, Hba-a1, Hbb-b1, Hcrt, Heca, Heg1, Hes6, Hexim1, Hey1, Hgf, Hivep3, Hltf, Hmx2, Hnrnpul1, Homer2, Hp, Hrg, Hspa12a, Htt, Id3, Ier5l, Iffo1, Ifitm7, Ift74, Igfbp3, Ighv1-2, Igkv19-93, Ikbip, Il15ra, Il6ra, Inhba, Inhbc, Ints12, Invs, Islr, Itgax, Itpripl2, Ivns1abp, Jmjd1c, Kcnn2, Khk, Klf12, Klf13, Klk1b21, Kng1, Lair1, Large2, Leng9, Lin7a, Lipc, Lpin1, Lrrc3, Lrrk1, Lsm6, Lst1, Ly6c1, Ly75, Macir, Mamdc2, Map2k3, Map2k6, Map3k14, Map3k2, Mas1, Mettl13, Mfng, Mitd1, Mobp, Mon1b, Mpp4, Mppe1, Mr1, Mrps25, Ms4a8a, Msl3l2, Mtarc2, Mtcp1, Mthfd2l, Mtss1, Mup3, Mup9, Myo1h, Napepld, Narf, Ncf1, Ndst2, Neb, Nfatc2, Ngf, Nherf1, Nkx2-6, Nlrp10, Nox4, Npsr1, Nrep, Nsd1, Ntn1, Nucb2, Nudt7, Nufip2 (PMID 20813756)
- Oasl1, Odf2, Olfml1, Oprl1, Or11g1, Or1ad6, Or1j14, Or2ak5, Or2z9, Or3a1d, Or51a24, Or5t7, Or7a39, Or8g24, Or8k25, Or8s8, Osbpl8, Osgin1, Pabir2, Pafah1b1, Paqr3, Parp8, Pcnx2, Pdilt, Pdzd7, Per2, Pfkfb2, Phf20, Pias3, Pik3r5, Pilrb1, Pilrb2, Pitpnc1, Plg, Plxnb1, Pmaip1, Pofut4, Pot1a, Ppnr, Ppp1r3c, Ppp4r4, Prg4, Prickle1, Prl8a9, Prok1, Prok2, Pskh1, Pten, Ptpn14, Ptpre, Ptprk, Rab2b, Rab5b, Rabgap1l, Ranbp6, Rbp4, Rbsn, Rfx5, Rgn, Rgs3, Rigi, Rnasel, Rnaset2a, Rnf43, Rorc, Rpain, Rprd1a, Rps24, Rps6kb1, Rptor, S1pr1, Sall2, Sash1, Sat2, Scgb1a1, Scn8a, Scp2, Sdc4, Selenop, Sell, Sergef, Serpina11, Serpina1d, Serpina3j, Serpina4-ps1, Serpinb9, Sfi1, Shld2, Siglece, Sipa1l2, Sipa1l3, Sirpb1a, Slc13a3, Slc17a8, Slc17a9, Slc1a2, Slc22a8, Slc25a14, Slc25a45, Slc29a3, Slc2a2, Slc2a5, Slc30a10, Slc36a1, Slc38a9, Slc43a1, Slc4a8, Slco1a5, Smad1, Smad3, Smad5, Smarcad1, Smurf1, Snai1, Snap91, Snapc3, Sned1, Sntg2, Sostdc1, Sox13, Spag5, Spata6, Spic, Spink2, Spns2, Spsb4, Srd5a1, Srxn1, Ssh1, Ssr1, Stap1, Star, Stil, Susd4, Syt1, Tacc1, Tacr2, Taf4b, Tap1, Tas2r135, Tbc1d2b, Tcp1, Tesk2, Thpo, Timd4, Tkfc, Tle1, Tlr3, Tlr7, Tmed8 (PMID 20813756)
- Tmem25, Tmem67, Tmie, Tmtc4, Tnfrsf11b, Tnfsf12, Tpst1, Trappc6b, Trf, Trim12a, Trim21, Trim30a, Trim30d, Trim39, Trmu, Trpm2, Tsga8, Ttc23, Ube3c, Ucn2, Uggt1, Uggt2, Ugt2a1, Ulk4, Urad, Vav3, Vipr1, Vmo1, Vwce, Wdr35, Xbp1, Xlr3b, Zbtb1, Zbtb40, Zfp26, Zfp319, Zfp324, Zfp335, Zfp398, Zfp429, Zfp444, Zfp644, Zfp68, Zfp710, Zfp715, Zfp74, Zfp781b, Zfp865, Zfp867, Zfp868, Zfp870, Zfp94, Zfp945, Zkscan1, Zpr1, Zscan18 (PMID 20813756)
- Aacs, Abca8a, Abcb11, Abcg8, Acly, Acot13, Acss2, Acy3, Acyp1, Adam10, Adgra3, Adgre1, Adgre4, Adh4, Agl, Ak4, Akr1c20, Aldh8a1, Als2, Ampd2, Ankrd10, Anp32a, Aox1, Aox3, Ap3m1, Aqp9, Arf3, Arfgap2, Arhgap12, Arhgap29, Arhgap5, Arhgap6, Arl6ip1, Armcx1, Asb13, Atf5, Atp11a, Atp11c, Atp5if1, Azin1, B3galnt2, Bid, Bloc1s5, Brd7, Cald1, Camk1, Camk1d, Camk2g, Caprin1, Cbx1, Ccng1, Ccnh, Ccnl2, Cd8b1, Cdh1, Cdk2ap2, Cdk4, Cdk5rap1, Cds2, Cebpa, Celf1, Cenpc1, Cetn2, Cfap20, Cflar, Cggbp1, Chfr, Chmp5, Chordc1, Chuk, Cish, Cks1b, Cks2, Cldn1, Cldn2, Cldn3, Clec14a, Clec2h, Clec4g, Cmpk2, Cmtm6, Cnmd, Cnot1, Cnot8, Cog4, Cog8, Col5a3, Comt, Cox15, Crk, Csad, Cse1l, Cstf2t, Ctnnb1, Cxcl9, Cyfip1, Cyp2c55, Cyp2j5, Cyp4f15, Cyp51, Dapk3, Dbp, Dcaf11, Dck, Dcun1d1, Ddx17, Deptor, Derl2, Dexi, Dhcr7, Dhrs3, Dmxl1, Dnajc14, Dnase2a, Dnmt3a, Dock7, Dock8, Dpys, Dsc2, Dsg2, Dsp, Dynlt3, Echdc1, Echdc3, Egln3, Ehd1, Ehd3, Eid1, Eif4a2, Eif4b, Elavl1, Elk3, Elovl2, Elovl6, Enpp5, Epb41l5, Epha1, Erbb3, Evi5, Evl, Exoc4, Fahd1, Fars2, Fbxo21, Fbxo3, Fbxo9, Fcgr2b, Fdft1, Fdps, Fech (PMID 18445702)
- Fermt2, Fkbp3, Fkbp9, Flcn, Flii, Fndc3a, Foxa1, Foxa2, Foxa3, Foxn2, Foxo3, Fubp1, Fyco1, Fzd7, Fzd8, Gabarapl1, Gadd45a, Gas2, Gbp4, Gch1, Gclc, Gdap10, Gjb1, Glo1, Glyat, Gmnn, Gnpnat1, Gphn, Gpr146, Grb7, Gspt1, Gstt2, Gtf2a1, Gtf2h4, Gtf2i, H2ac25, H2az1, H2bc22, H2bc4, Hars2, Hax1, Hdac11, Herc4, Hexb, Hhex, Hibch, Hipk2, Hmgcs1, Hnrnpr, Hnrnpu, Hsd17b2, Hsd3b3, Hsd3b7, Hspa4, Hspe1, Idi1, Ifi203, Ifi204, Ifih1, Igf2r, Immp1l, Impa1, Ing2, Irf3, Irf6, Irgm1, Irs1, Itsn1, Kcnb1, Kctd2, Kdr, Keg1, Klhl9, Klkb1, Kmo, L2hgdh, Lactb, Lactb2, Lamtor5, Lap3, Lasp1, Lgals9, Lig3, Lpl, Lrat, Lrig1, Lsm10, Lsm2, Ltn1, Lyn, Lyst, Lyz1, Lztr1, Manba, Mapre2, Marveld1, Marveld2, Mbtps1, Mcl1, Mcm10, Mdm4, Med20, Mef2c, Mid1ip1, Mkln1, Mlxipl, Mmab, Mogs, Mospd2, Mpdz, Mpp1, Mrc1, Mrpl1, Mrpl18, Mrpl3, Mrpl50, Mrps22, Msh6, Msmo1, Mtif2, Mtm1, Naa35, Nat8f2, Nbr1, Ncbp2, Nectin3, Nedd4, Nfe2l2, Nfyb, Ngef, Ngrn, Nit2, Nme3, Nmnat1, Npc1, Nqo2, Nr1d1, Nr1d2, Nr2f2, Nr2f6, Nr5a2, Nsdhl, Nsmf, Nudt13, Numa1, Nup54, Oaf, Ocln, Ogt, Onecut1 (PMID 18445702)
- Ormdl1, Ormdl2, Oxr1, Pabpn1, Parp12, Pcbp4, Pcmtd2, Pcyox1, Pdcd4, Pdcl, Pde4b, Pdgfrb, Pdlim5, Pdzk1, Pecr, Pex6, Pgpep1, Phkb, Phldb2, Phyhd1, Pja1, Pkp2, Pls3, Plscr2, Plxnb2, Pnrc2, Polb, Pold2, Polr2h, Polr3k, Ppm1b, Prkd3, Prkra, Prpf19, Prpf4b, Prss23, Psen2, Psip1, Psma1, Psmg1, Psmg2, Pstk, Pstpip2, Ptbp3, Ptch1, Pter, Ptgr2, Ptgr3, Ptgs1, Ptpn12, Ptprd, Pum1, Pura, Pwwp3a, Qki, Rab24, Rabif, Rad21, Rasa1, Rassf5, Rbbp4, Rbbp9, Rbm10, Rbm5, Rdh11, Rdx, Rexo4, Rfc1, Rgs19, Rnd3, Rnf6, Rp2, Rpa3, Rps21, Sc5d, Sdc2, Sec14l2, Sec24c, Sema4a, Sema4g, Serf1, Serpina12, Serpind1, Sh3bgrl2, Sh3d19, Shmt1, Shprh, Sigmar1, Sirt7, Slc12a7, Slc17a2, Slc17a3, Slc19a2, Slc25a37, Slc26a1, Slc31a1, Slc35a2, Slc35a5, Slc40a1, Slc66a2, Slco1b2, Smarca2, Smarcd2, Snap23, Snrpa1, Snrpd3, Snx14, Socs3, Sorbs1, Sp4, Sqle, Srsf1, Srsf7, Srsf9, Ssbp1, Ssbp3, Stard4, Stard5, Stat6, Stoml2, Stx4a, Sucnr1, Sumo1, Surf1, Svil, Syne2, Synj2bp, Tada1, Tardbp, Tcea3, Tcf7l2, Tdrd7, Terf1, Tfpi2, Thap11, Timm9, Tirap, Tjp1, Tm4sf1, Tmed3, Tmem19, Cdc50a, Cdc50b, Tmem53, Tmlhe, Tmsb10, Tmsb4x, Tnfaip2, Tnfaip8l1, Tnpo1 (PMID 18445702)
- Tnrc6a, Tor1aip2, Tor2a, Tpd52l2, Tpm3, Trim28, Trim34a, Trip4, Tuba1b, Tuba4a, Ube2a, Ube3a, Ublcp1, Ugcg, Ugdh, Ugp2, Ulk2, Upf1, Usp10, Usp45, Uty, Vasn, Vegfa, Vps25, Vps37a, Vps41, Wdr33, Xiap, Yes1, Yipf2, Ythdf3, Ywhaq, Zbtb14, Zbtb18, Zdhhc9, Zfand1, Zfp148, Zfp207, Zfp260, Zfp281, Zfp292, Zfp97, Zfyve26, Znrf2, Zranb2 (PMID 18445702)
- Ackr1, Adam2, Adcyap1, Adcyap1r1, Adgrv1, Adra2a, Adrb3, Amph, Apex2, Apln, Klkb1, Arl10, Avpr1a, Bmp8a, C1ra, C8a, C8b, Cabyr, Camk2a, Ca8, Cd27, Cilk1, Cmklr1, Cmtm5, Crhr2, Csnk1g1, Ctla4, Cyp27a1, Cyp2c39, Cyp2d9, Defb19, Drd1, Dysf, Egr3, Elf1, Epo, Ercc5, F11, F2r, F2rl2, Fanca, Fgf6, Foxo4, Gabre, Gabrr2, Gcg, Ggt5, Gjb5, Gna14, Gnai1, Gng4, Gpr4, Gpr45, Gpr50, Guca1a, Gulo, Gys2, Gzmg, Hc, Hspa1a, Htr1d, Htr6, Ibsp, Icos, Ifitm3, Ihh, Il12rb1, Il2rb, Il36b, Irf2, Irs4, Itga3, Itgav, Itgb3, Masp1, Masp2, Mc1r, Mip, Mrgpre, Myh10, Neurl1a, Nfat5, Ngfr, Ninj2, Npffr2, Nrg1, Olfr242, Olig1, Or10ag53, Or10al6, Or13a18, Or13c7c, Or1x2, Or2a12, Or2a20, Or2a57, Or2d2, Or2v1, Or4c3d, Or52h2, Or5as1, Or5v1, Or6b1, Or6c210, Or6c214, Or6z7, Or8b1b, Or8b50, Or8b55, Or8c17, Or8g21, Or8h7, Or8u8, Or9g19, Or9g4, P2ry4, Pdha2, Pglyrp2, Pitx2, Pms1, Porcn, Prm1, Proc, Pth1r, Rab2a, Rasgrf1, Rassf2, Rxfp2, S1pr3, Scnn1a, Sctr, Sh3bp2, Sncb, Sod1, Spred2, Sptbn4, Syn1, Syn2, Tas1r2, Tbxa2r, Tiam1, Tnfrsf8, Tnfsf8, Tpgs1, Traf6, Trbv14, Trpv3, Twf2, Upf2, Uqcrh (PMID 17950772)
- Vamp2, Wnt6 (PMID 17950772)
- Afm, Agt, Agxt, Ahcy, Ahsg, Apcs, Asl, Bhmt, Calm1, Ca5a, Ceacam1, Ces1c, Ces3a, Cfh, Clu, Col18a1, Cp, Crp, Dmbt1, Csrp2, Ctsc, Ctsl, Cxcl12, Cyp2a4, Cyp2c37, Cyp2c70, Enpep, F10, F7, Fga, Fmo3, Gcat, Ghr, Gnmt, Gsta2, Gstm2, Gstm3, Gstm5, H2-D1, H2-K1, H2-T23, Hal, Hgfac, Hpx, Igfals, Igk-V8, Itih1, Itih4, Lrp1, Lsr, Ltbr, Ly6e, Mbl1, Mt1, Mug1, Mug3-ps, Mup1, Mup4, Mup5, Myh9, Myo1b, NDR2, Nfib, Nnmt, Nr3c1, Pah, Pigr, Pon1, Prlr, Rgs16, Sardh, Sephs2, Serpina1a, Serpina1b, Serpina1c, Serpina1e, Serpina3c, Serpina3m, Serpina6, Serpinf2, Serping1, Slc10a1, Slc29a1, Slc37a4, Slc6a12, Sult1b1, Sult2a2, Sult3a1, Sult5a1, Tff2, Tfr2, Thrsp, Tmem176b, Ulk1, Uox, Usf1 (PMID 16221962)
- Abcc6, Acta2, Amd2, Ang, Ate1, B4galnt1, Bcat2, C4a, C80012, Ca1, Cmah, Cpsf4, Ctsa, Cxcl1, Foxm1, Galnt1, Gamt, Gata4, Gja1, Gpld1, Grem2, Gtpbp1, Igfbp4, Igfbp5, Irf5, Irf7, Itga7, Krt13, Krt4, Lect2, Mapk3, Mcrs1, Meg3, Mela, Men1, Mtmr7, Nab2, Nfix, Nfkbia, Pde6d, Pkd2, Ppp1r15a, Prkcz, Rab4a, Rasa3, Rdh5, Ren1, Rnf2, Saa-ps, Selp, Serpina3n, Slc3a1, Smad7, Smpd1, Sprr3, Sts, Sult1a1, Tceal9, Tgfb1, Tle4, Wfs1, Wsb1 (PMID 20059764)
- Asb7, Calr, Cand1, Cblc, Cirbp, Dnajb11, Dnajb5, Dnajc1, Dnajc12, Dnajc19, Dnajc25, Dnajc3, Dzip3, Erp44, Fbxl15, Fbxo22, Fbxo33, Fbxo6, Fkbp15, Hectd3, Hsp90b1, Hspa13, Hspa5, Itch, Lnx1, Mycbp2, Nsmce2, Pfdn6, Pias1, Pias2, Ppp3ca, Prkab1, Rnf144b, Sae1, Sec63, Socs4, Socs5, Socs7, Trim11, Trip12, Uba5, Ubr2, Usp21, Usp36, Usp39, Usp42 (PMID 21318169)
- Agtr1a, Akt1s1, Ankrd34a, Aqp1, Brip1os, Cidec, Eras, Fmo1, Golgb1, H3c4, Inhbb, Jam2, Lyve1, Mybl2, Myo1f, Nanog, Ncor1, Nr0b1, Pakap, Pctp, Pex11a, Prdm14, Rbbp5, Rdh9, Sema5b, Sfrp1, Shf, Slc10a2, Slc16a2, Syne1, Taf7, Tiparp, Trim2, Tstd1, Tuft1, Wdr1, Wnt4, Zfp276, Zfp64 (PMID 25270620)
- Apoa4, C9, Cd5l, Chid1, Clec4f, Cyba, Dmd, Egfr, Foxq1, G0s2, H2-Eb1, Hsd11b1, Hsd3b5, Id2, Klf10, Lifr, Nipsnap2, Orm2, Phlda1, Ramp2, Saa1, Saa2, Saa3, Serpina3k, Socs2, St3gal4, Tgtp1, Wdr26, Zap70 (PMID 11798191)
- Angptl4, Atm, C3ar1, Ccr1, Cpt1a, Cyp1b1, Dio2, Ednra, Ern1, Fabp5, Fmo5, Grk5, Hmgcs2, Hpgd, Man1a, Mpeg1, Nup153, Plagl1, Rgs4, Thra, Thrb, Tlr4, Uchl1, Zfp46 (PMID 16985257)
- Acadsb, AKR1C2, C6, CES2, Cfb, Cyp2a5, Cyp2c50, Cyp2c54, Cyp2d13, Cyp3a25, Cyp4b1, F5, Gsta4, Gstm1, Mbl2, SERPINA1, Ugt2b5 (PMID 18467677)
- Alas2, C4bp, C8g, Cela1, Cyp2f2, Cyp7b1, Ethe1, Gck, Gstp2, Hsd3b2, Mug2, Nat8f1, Orm1, Rsrp1, Saa4, Ttr (PMID 15302862)
- Ifi47, Igtp, Il18, Il1rap, Il6ra, Lcn2, Mt2, Orm3, Pla1a, Stat2, Stat3, Steap4 (PMID 17321000)
- Adcy9, Apoa5, Apom, Arih2, Cd74, Pdia5, Pipox, Ppib, Psmb10, Psmb8, Slc27a5 (PMID 15375163)
- Aqp8, Arf2, Cyp2c40, Gstp1, Igf1, Map3k7, Sprr2a2, St6gal1, Tff1 (PMID 12727805)
- Ccl11, Il1b, Il31, Il5, Il6, Nfkb1 (PMID 18249437)
- Ces2a, Cyp2b10, Cyp3a13, Cyp3a44, Slc22a7 (PMID 19850644)
- Acmsd, Otc, Pklr, Qprt (PMID 16807375)
- C1ra, Cyp3a41a, Ndufb2, Ugt2b1 (PMID 20936131)
- Ccl2, Ifng, Il4 (PMID 17888025)
- Cyp2c23, Cyp2c29, Cyp2c38 (PMID 17405874)
- Cyp8b1, Slco1a1, Slco1a4 (PMID 19176532)
- Acaca, Fasn (PMID 18620774)
- Apoa2, F12 (PMID 38810120)
- Cyp1a2, Cyp3a11 (PMID 17962186)
- Cyp7a1, Hmgcr (PMID 15777286)
- Icam1, Vcam1 (PMID 20131406)
- Apoa1 (PMID 16297877)
- Apoc3 (PMID 11162775)
- Il17rd (PMID 19136022)
- Tnf (PMID 18356826)
- Tsc22d1 (PMID 17533171)

The compound affects the expression of mRNA:
- Abcd2, Abi3bp, Acsl3, Adcyap1, Adra2a, Akr1b7, Angel2, Antxrl, Anxa3, Apol9b, Arhgef9, Asb7, Atg4b, Bhlhb9, Bmyc, Brca2, Brwd3, C1qtnf4, C9, Capn15, Cbr3, Cd27, Cd300lf, Cdk12, Cenps, Cep63, Cep70, Chst14, Cilk1, Cldn5, Cntfr, Cpa5, Cpt1b, Ctps2, Cyb5r1, Cyp2c70, Cyp51, Cyp7b1, Defb19, Dmac2l, Dmtn, Eepd1, Egfr, Epc2, Esco2, F11, Fads2, Fdps, Frrs1, Fut2, Gjb5, Gng4, Gnpat, Gpr4, Gstt2, Guca1a, Haus7, Hc, Hells, Hsd3b4, Hsd3b5, Ifi47, Il17rd, Irs4, Itga3, Kdm2b, Klf17, Kpnb1, Krt23, Krt25, Lin7c, Lpl, Lss, Lysmd2, M1ap, Mad2l1, Mag, Mamdc2, Maoa, Map3k14, Masp1, Mc1r, Mcm3, Mlec, Mocs1, Mrgpre, Mrpl40, Mrtfb, Mup2, Mup5, Myl6b, Nat8, Neurl2, Ngfr, Nqo1, Nrsn1, Nsdhl, Nudt12, Nudt5, Nudt7, Or10h1b, Or2l13, Or51h1, Or5g26, Or9a4, Or9g8, Pak6, Pask, Pdia6, Peg12, Pkmyt1, Plekha1, Plekhg2, Pmvk, Porcn, Postn, Ppil1, Prkar1a, Prkca, Prom1, Prrc2a, Prss8, Rad1, Rer1, RNASET2, Rrm1, Rsbn1, Scarb1, Scd1, Scd2, Serpina3k, Serpina4-ps1, Sh2d4a, Shoc2, Slc22a12, Slc4a4, Sln, Smc2, Sox15, Spag5, Sprr1a, Srxn1, Styxl2, Sult5a1, Syn1, Tacc3, Tbc1d10a, Tceal8, Tfpi2, Thrb (PMID 19136022)
- Timeless, Tmem53, Treh, Trim34a, Tusc3, Ugt2a3, Uhrf1, Unc13b, Vldlr, Vnn3, Wdr33, Xrcc4, Zfhx2os, Zfp33b, Zfp354a, Zfp536, Zmpste24 (PMID 19136022)
- Afp, Anxa7, Atp5if1, Caprin2, Dnajb9, Gnai1, Hps4, Osbpl10, Pik3r1, Sfpq, Slc22a23, Slc25a30, Tsku (PMID 23811191)
- Aars1, Cdkn1a, Cyp4a14, Dbp, Dtx4, Hnrnpf, Irf2, Itgb1bp1, Lnx1, Lrfn3, Usp2 (PMID 17950772)
- Ahr, Alas1, Cxcl1, G0s2, Id3, Inhbe, Ldlr, Mpzl2 (PMID 18445702)
- Adipor1, Ccl2, Mph1, Tnf (PMID 16306350)
- Dnaja1, Tubb2a (PMID 20059764)
- Mt1, Mt2 (PMID 11798191)
- Cyp2a4 (PMID 15375163)
- Dusp6 (PMID 19850644)
- Nr1i3 (PMID 25949234)

The compound results in increased expression of protein:
- Acaa1a, Acadm, Acat1, Acot1, Acot2, Acox1, Ahcy, Cat, Crot, Cth, Ehhadh, Fdps, Hacl1, Hmgcs1, Me1, Pctp, Sar1a (PMID 15226431)
- Ccnd1, Cidea, Cyp2b10, Ech1, Fabp1, Gadd45b, Igfbp1, Pcna, Ppara (PMID 12727805)
- Jun, Orm1, Orm2, Phex, Vegfa (PMID 20025956)
- Alpl, Ccnd3, Cyp3a11 (PMID 19176532)
- Ankrd1, Ccn2, Ccna1 (PMID 38734220)
- Ccnb1, Cdk1, Cdk4 (PMID 17483499)
- Cct7, Hsp90aa1, Hsph1 (PMID 20059764)
- Flg, Ivl, Loricrin (PMID 10951269)
- Bag1, Bcl2 (PMID 10426811)
- Ucp2, Ucp3 (PMID 16306367)
- Abcd3 (PMID 17690133)
- Acot4 (PMID 16141203)
- Adipoq (PMID 20558911)
- Aldh3a2 (PMID 17015885)
- Bcl2l1 (PMID 20709802)
- Cyp4a10 (PMID 15363585)
- Hmox1 (PMID 25690736)
- Il1rn (PMID 17321000)
- Il6 (PMID 20131406)
- Mttp (PMID 15537571)
- Myc (PMID 11857776)
- Nfkbia (PMID 19438714)
- Plin2 (PMID 16282640)
- Ptgs2 (PMID 9013627)
- Scd1 (PMID 19772884)
- Trib3 (PMID 19748123)

The compound results in decreased expression of protein:
- Aldh2, Aldob, Arg1, Ass1, Cps1, Csad, Fbp1, Ftcd, Gnmt, Got2, Gsta4, Hadh, Khk, Mup2, Ppa1, Prdx6, Sardh, Selenbp2 (PMID 15226431)
- Icam1, Il12a, Il12b, Il1a, Vcam1 (PMID 20131406)
- Apoa1, Apoc3 (PMID 16297877)
- CYP2C11, Cyp2c23 (PMID 17405874)
- Gstp1, Rgn (PMID 12727805)
- Hnf4a, Otc (PMID 16807375)
- Apob (PMID 15537571)
- Casp8 (PMID 17483499)
- Ccl2 (PMID 17888025)
- Cdc25c (PMID 19748123)
- Tnf (PMID 18356826)
- Tsc22d1 (PMID 17533171)
- Wee1 (PMID 19176532)

The compound results in increased activity of protein:
- Acox1 (PMID 16434500)
- Mttp (PMID 15537571)
- Nfe2l2 (PMID 30114225)
- Nr1i3 (PMID 30203046)
- Ppara (PMID 10581215)
- Pparg (PMID 12401884)

The compound results in increased phosphorylation of protein:
- Eif4b, Mapk1, Mapk3, Mrps6 (PMID 18602970)
- Foxo1 (PMID 19748123)
- Ppara (PMID 16042408)

The compound results in decreased phosphorylation of protein:
- Cdk1 (PMID 19748123)
- Rela (PMID 17371993)

The compound affects the localization of protein:
- Nr1i3 (PMID 17962186)
- Ppara (PMID 17371993)

The compound results in decreased activity of protein:
- Ppara (PMID 30382123)
- Stat5b (PMID 30114225)

The compound results in decreased activity of mRNA:
- Acmsd (PMID 16807375)

The compound results in increased secretion of protein:
- Apob (PMID 16282640)

The compound results in decreased methylation of promoter:
- Myc (PMID 11857776)

The compound results in increased degradation of protein:
- Nfkbia (PMID 20131406)

The compound binds to protein:
- Ppara (PMID 17726147)

The compound results in increased activity of protein mutant form:
- Ppara (PMID 9703482)

The compound results in increased cleavage of protein:
- Srebf1 (PMID 15777286)

Interactions in context:
- [the compound binds to and results in increased activity of PPARA protein] which results in increased expression of A2M mRNA (PMID 19710929)
- [the compound binds to and results in increased activity of PPARA protein] which results in increased expression of ABCA1 mRNA (PMID 18489776)
- PPARA protein promotes the reaction [the compound results in increased expression of ABCA4 mRNA] (PMID 20059764)
- [the compound co-treated with PPARA] results in decreased expression of ABCA8A mRNA (PMID 20813756)
- [the compound binds to and results in increased activity of PPARA protein] which results in decreased expression of ABCA8B mRNA (PMID 19710929)
- [the compound binds to and results in increased activity of PPARA protein] which results in decreased expression of ABCB11 mRNA (PMID 19710929)
- PPARA protein promotes the reaction [the compound results in increased expression of ABCB1B mRNA] (PMID 20059764)
- PPARA protein promotes the reaction [the compound results in decreased expression of ABCC3 mRNA] (PMID 19850644)
- RXRA protein affects the reaction [the compound results in increased expression of ABCC3 mRNA] (PMID 19176532)
- PPARA protein promotes the reaction [the compound results in decreased expression of ABCC6 mRNA] (PMID 20059764)
- [the compound binds to and results in increased activity of PPARA protein] which results in decreased expression of ABCC9 mRNA (PMID 19710929)
- PPARA protein promotes the reaction [the compound results in increased expression of ABCD2 mRNA] (PMID 20059764)
- [the compound binds to and results in increased activity of PPARA protein] which results in increased expression of ABCD3 mRNA (PMID 18489776)
- PPARA protein promotes the reaction [the compound results in increased expression of ABCD3 mRNA] (PMID 20059764)
- PPARA protein promotes the reaction [the compound results in increased expression of ABCG2 mRNA] (PMID 20059764)
- [the compound binds to and results in increased activity of PPARA protein] which results in decreased expression of ABCG8 mRNA (PMID 19710929)
- [the compound binds to and results in increased activity of PPARA protein] which results in decreased expression of ABHD16A mRNA (PMID 19710929)
- [the compound binds to and results in increased activity of PPARA protein] which results in decreased expression of ABHD2 mRNA (PMID 19710929)
- [the compound co-treated with PPARA] results in increased expression of ABHD2 mRNA (PMID 20813756)
- [the compound binds to and results in increased activity of PPARA protein] which results in increased expression of ABHD6 mRNA (PMID 19710929)
- [the compound binds to and results in increased activity of PPARA protein] which results in decreased expression of ABLIM3 mRNA (PMID 19710929)
- [the compound binds to and results in increased activity of PPARA protein] which results in increased expression of ABTB3 mRNA (PMID 19710929)
- PPARA protein promotes the reaction [the compound results in increased expression of ACAA1 mRNA] (PMID 18467677)
- ACAA1B protein affects the reaction [the compound results in decreased abundance of Triglycerides] (PMID 19772884)
- ACAA1B protein affects the reaction [the compound results in increased abundance of Fatty Acids, Monounsaturated] (PMID 19772884)
- ACAA1B protein inhibits the reaction [the compound results in increased expression of ACACA mRNA] (PMID 19772884)
- ACAA1B protein inhibits the reaction [the compound results in increased expression of DGAT1 mRNA] (PMID 19772884)
- ACAA1B protein inhibits the reaction [the compound results in increased expression of FAS mRNA] (PMID 19772884)
- ACAA1B protein inhibits the reaction [the compound results in increased expression of GPAM mRNA] (PMID 19772884)
- ACAA1B protein inhibits the reaction [the compound results in increased expression of MOGAT1 mRNA] (PMID 19772884)
- ACAA1B protein inhibits the reaction [the compound results in increased expression of SCD1 mRNA] (PMID 19772884)
- ACAA1B protein inhibits the reaction [the compound results in increased expression of SCD1 protein] (PMID 19772884)
- ACAA1B protein inhibits the reaction [the compound results in increased expression of SCD2 mRNA] (PMID 19772884)
- PPARA protein promotes the reaction [the compound results in increased expression of ACAA1B mRNA] (PMID 18467677)
- the compound inhibits the reaction [Ethanol results in increased expression of ACACA mRNA] (PMID 18620774)
- [the compound binds to and results in increased activity of PPARA protein] which results in increased expression of ACAD11 mRNA (PMID 19710929)
- [the compound binds to and results in increased activity of PPARA protein] which results in increased expression of ACADL mRNA (PMID 19710929)
- [the compound co-treated with PPARA] results in increased expression of ACADL mRNA (PMID 20813756)
- PPARA protein promotes the reaction [the compound results in increased expression of ACADL mRNA] (PMID 17950772, 18467677, 20059764)
- PPARA protein promotes the reaction [the compound results in increased expression of ACADM mRNA] (PMID 20059764)
- PPARGC1B protein inhibits the reaction [the compound results in increased expression of ACADM mRNA] (PMID 17932310)
- [the compound binds to and results in increased activity of PPARA protein] which results in decreased expression of ACADSB mRNA (PMID 19710929)
- PPARA protein promotes the reaction [the compound results in decreased expression of ACADSB mRNA] (PMID 18467677)
- PPARA protein promotes the reaction [the compound results in increased expression of ACADVL mRNA] (PMID 18467677)
- [the compound binds to and results in increased activity of PPARA protein] which results in increased expression of ACAT1 mRNA (PMID 19710929)
- PPARA protein promotes the reaction [the compound results in increased expression of ACAT2 mRNA] (PMID 18467677, 20059764)
- [the compound binds to and results in increased activity of PPARA protein] which results in decreased expression of ACBD4 mRNA (PMID 19710929)
- NCF1 protein promotes the reaction [the compound results in decreased expression of ACKR1 mRNA] (PMID 17950772)
- [the compound binds to and results in increased activity of PPARA protein] which results in decreased expression of ACKR2 mRNA (PMID 19710929)
- [the compound binds to and results in increased activity of PPARA protein] which results in increased expression of ACKR3 mRNA (PMID 19710929)
- HNF4A protein affects the reaction [the compound results in decreased expression of ACMSD mRNA] (PMID 16807375)
- PPARA protein affects the reaction [the compound results in decreased activity of ACMSD mRNA] (PMID 16807375)
- PPARA protein affects the reaction [the compound results in decreased expression of ACMSD mRNA] (PMID 16807375)
- [the compound co-treated with PPARA] results in increased expression of ACNAT2 mRNA (PMID 20813756)
- PPARA protein promotes the reaction [the compound results in increased expression of ACO2 mRNA] (PMID 17950772)
- [the compound co-treated with PPARA] results in increased expression of ACOT1 mRNA (PMID 20813756)
- PPARA protein affects the reaction [the compound results in increased expression of ACOT1 mRNA] (PMID 15777286)
- PPARA protein promotes the reaction [the compound results in increased expression of ACOT1 mRNA] (PMID 20059764)
- PPARA protein affects the reaction [the compound results in increased expression of ACOT2 mRNA] (PMID 16221962)
- [the compound binds to and results in increased activity of PPARA protein] which results in increased expression of ACOT4 mRNA (PMID 19710929)
- PPARA protein affects the reaction [the compound results in increased expression of ACOT4 mRNA] (PMID 16141203)
- PPARA protein affects the reaction [the compound results in increased expression of ACOT4 protein] (PMID 16141203)
- [the compound co-treated with PPARA] results in increased expression of ACOT5 mRNA (PMID 20813756)
- PPARA protein promotes the reaction [the compound results in increased expression of ACOT8 mRNA] (PMID 17950772)
- PPARA protein promotes the reaction [the compound results in increased expression of ACOT9 mRNA] (PMID 17950772)
- HNF4A gene mutant form inhibits the reaction [the compound results in increased expression of ACOX1 mRNA] (PMID 38810120)
- the compound results in increased expression of and results in increased activity of ACOX1 protein (PMID 15363585)
- PPARA protein affects the reaction [the compound results in increased expression of ACOX1 mRNA] (PMID 15777286, 16221962, 16489205)
- PPARA protein promotes the reaction [the compound results in increased expression of ACOX1 mRNA] (PMID 17950772, 18467677, 20059764)
- PPARA protein promotes the reaction [the compound results in increased expression of ACOX1 protein] (PMID 20059764)
- PPARA protein promotes the reaction [the compound results in increased expression of and results in increased activity of ACOX1 protein] (PMID 15363585)
- PPARGC1B protein inhibits the reaction [the compound results in increased expression of ACOX1 mRNA] (PMID 17932310)

Compound: pirinixic acid (MeSH C006253)
